Type: protein
Organism: Homo sapiens

Targets:
- [this protein] up-regulates the quantity of PIP3 (small molecule) (indirect). PMID 21798082
- [this protein] up-regulates the activity of PIK3CA by binding. PMID 14665640
- [this protein] up-regulates the activity of PIK3CB by binding. PMID 14665640
- [this protein] up-regulates the activity of PIK3CD by binding. PMID 14665640
- [this protein] up-regulates the activity of PIK3CG by binding. PMID 14665640
- [this protein] is a component of PI3K (complex). PMID 19805105

Regulator: PIK3R1
Identifier: P27986
Protein name: Phosphatidylinositol 3-kinase regulatory subunit alpha